Ddx20 (MGI:MGI:1858415)
GO-CAM causal activity model. Organism: Mus musculus.

Annotated activities:
- Ddx20 acts causally upstream of or within positive regulation of apoptotic process [sequence orthology: GO_REF:0000008]
- Ddx20 acts causally upstream of or within regulation of steroid biosynthetic process [mutant phenotype: PMID 18258677]
- Ddx20 acts causally upstream of or within negative regulation of transcription by RNA polymerase II [direct assay: PMID 12007404]
- Ddx20 acts causally upstream of or within oogenesis [mutant phenotype: PMID 18258677]
- Ddx20 has protein binding; input Etv3 [physical interaction: PMID 12007404]
- Ddx20 has protein binding; input Foxl2 [physical interaction: PMID 16153597]
Other statements:
- Ddx20 (part of transcription repressor complex) [direct assay: PMID 12007404]